RHEA:54676: (+)-kolavenyl diphosphate synthase

Enzyme classification: EC 5.5.1.29, (+)-kolavenyl diphosphate synthase
Equation: (2E,6E,10E)-geranylgeranyl diphosphate = (+)-kolavenyl diphosphate
Left side:
- (2E,6E,10E)-geranylgeranyl diphosphate [2-trans,6-trans,10-trans-geranylgeranyl diphosphate(3−)]: CHEBI:58756; formula C20H33O7P2, charge -3; SMILES CC(C)=CCC/C(C)=C/CC/C(C)=C/CC/C(C)=C/COP(=O)([O-])OP(=O)([O-])[O-]
Right side:
- (+)-kolavenyl diphosphate [(+)-kolavenyl diphosphate(3−)]: CHEBI:138311; formula C20H33O7P2, charge -3; SMILES CC1=CCC[C@H]2[C@](C)(CC/C(C)=C/COP(=O)([O-])OP(=O)([O-])[O-])[C@@H](C)CC[C@]12C
Reaction SMILES (left to right): CC(C)=CCC/C(C)=C/CC/C(C)=C/CC/C(C)=C/COP(=O)([O-])OP(=O)([O-])[O-]>>[H][C@@]12CCC=C(C)[C@@]1(C)CC[C@H](C)[C@@]2(C)CC/C(C)=C/COP(=O)([O-])OP(=O)([O-])[O-]
Status: approved, chemically balanced.
Gene Ontology function: GO:0106242 kolavenyl diphosphate synthase activity
Cross-references: MetaCyc RXN-18977; KEGG R11870

Enzymes curated in Swiss-Prot (2 proteins, 2 organisms):
- Herpetosiphon aurantiacus (strain ATCC 23779 / DSM 785 / 114-95): Haur_2145, (+)-kolavenyl diphosphate synthase (A9AWD5; experimental; PMID:25694050)
- Vitex agnus-castus (Chaste tree): TPS5, Kolavenyl diphosphate synthase TPS5, chloroplastic (A0A2K9RG07; physiological direction left-to-right; experimental; PMID:29315936)

Literature: PMID:25694050, PMID:29315936
